MNXR201991: reaction in the MetaNetX namespace

Reaction: 2 PMF (MNXM01) [side 1] + choline (MNXM90) [side 2] = 2 PMF (MNXM01) [side 2] + choline (MNXM90) [side 1]
Mass and charge balanced. Transport between compartments.
Compounds:
- PMF (MNXM01; mnx:PMF), H, charge 1, SMILES [H+]
- choline (MNXM90; chebi:15354), C5H14NO, charge 1, SMILES C[N+](C)(C)CCO

The same reaction in each source database:
- Rhea 73819: choline(in) + 2 H(+)(out) = choline(out) + 2 H(+)(in)
